Organism: Escherichia coli K-12 MG1655
Source: RegulonDB 14.5
Location: 494076-495010, forward strand
Promoter sequences: the transcription start is the capital letter

Genes in order:
1. ybaB (b0471): putative nucleoid-associated protein YbaB
2. recR (b0472): recombination mediator protein RecR

Transcription units:
- ybaB, recR, from promoter ybaBp (sigma24), start -367 from ybaB, sequence cgcgacccgtgggcggcacaggtgagccaactttcgctaccaaaactggtcgaacaggtgGcgttaaatgcctggaaagag. Weak evidence, PMID 31964733.

Operon: ybaB-recR
